# U2 snRNP complex
Type: complex
Organism: Homo sapiens
Identifier: SIGNOR-C479
Members: HTATSF1, SF3B1, SNRPB2, SNRPA1, SNRPB, SNRPE, SNRPF, SNRPG, SNRPD1, SNRPD2, SNRPD3, SF3A3, SF3B2, SF3B3, SF3B4, SF3A2, SF3A1, DDX46, PHF5A, SNIP1, BUD13, SF3B5, RBMX2, SF3B6

Curated causal relations that act on it:
- SNUPN (Snurportin-1) up-regulates the quantity of U2 snRNP complex (complex) by relocalization.
  Evidence (PMID 9670026; Homo sapiens, HeLa cell): Here, we describe the isolation and cDNA cloning of a 45 kDa protein, termed snurportin1, which interacts specifically with m3G-cap but not m7G-cap structures. Snurportin1 enhances the m3G-capdependent nuclear import of U snRNPs in both Xenopus laevis oocytes and digitonin-permeabilized HeLa cells, demonstrating that it functions as an snRNP-specific nuclear import receptor.
- BUD13 (BUD13 homolog) is a component of U2 snRNP complex (complex).
  Evidence (PMID 30765414; Homo sapiens): The major spliceosomal building blocks are the U1, U2, U4/U6, and U5 small nuclear ribonucleoproteins (snRNPs). Each consists of a small nuclear RNA (snRNA) (or two, in the case of U4/U6), seven Sm proteins that form a ring (or seven Lsm proteins in the case of U6), and a variable number of snRNP-specific proteins (Fig. 1F) (Will and Lührmann 2011). Under splicing conditions, the U4/U6 and U5 snRNPs form a 25S U4/U6.U5 tri-snRNP, in which the U4 and U6 snRNAs are base-paired, forming a three-way junction.
- DDX46 (Probable ATP-dependent RNA helicase DDX46) is a component of U2 snRNP complex (complex).
  Evidence (PMID 30765414; Homo sapiens): The major spliceosomal building blocks are the U1, U2, U4/U6, and U5 small nuclear ribonucleoproteins (snRNPs). Each consists of a small nuclear RNA (snRNA) (or two, in the case of U4/U6), seven Sm proteins that form a ring (or seven Lsm proteins in the case of U6), and a variable number of snRNP-specific proteins (Fig. 1F) (Will and Lührmann 2011). Under splicing conditions, the U4/U6 and U5 snRNPs form a 25S U4/U6.U5 tri-snRNP, in which the U4 and U6 snRNAs are base-paired, forming a three-way junction.
- HTATSF1 (17S U2 SnRNP complex component HTATSF1) is a component of U2 snRNP complex (complex).
  Evidence (PMID 30765414; Homo sapiens): The major spliceosomal building blocks are the U1, U2, U4/U6, and U5 small nuclear ribonucleoproteins (snRNPs). Each consists of a small nuclear RNA (snRNA) (or two, in the case of U4/U6), seven Sm proteins that form a ring (or seven Lsm proteins in the case of U6), and a variable number of snRNP-specific proteins (Fig. 1F) (Will and Lührmann 2011). Under splicing conditions, the U4/U6 and U5 snRNPs form a 25S U4/U6.U5 tri-snRNP, in which the U4 and U6 snRNAs are base-paired, forming a three-way junction.
- PHF5A (PHD finger-like domain-containing protein 5A) is a component of U2 snRNP complex (complex).
  Evidence (PMID 30765414; Homo sapiens): The major spliceosomal building blocks are the U1, U2, U4/U6, and U5 small nuclear ribonucleoproteins (snRNPs). Each consists of a small nuclear RNA (snRNA) (or two, in the case of U4/U6), seven Sm proteins that form a ring (or seven Lsm proteins in the case of U6), and a variable number of snRNP-specific proteins (Fig. 1F) (Will and Lührmann 2011). Under splicing conditions, the U4/U6 and U5 snRNPs form a 25S U4/U6.U5 tri-snRNP, in which the U4 and U6 snRNAs are base-paired, forming a three-way junction.
- RBMX2 (RNA-binding motif protein, X-linked 2) is a component of U2 snRNP complex (complex).
  Evidence (PMID 30765414; Homo sapiens): The major spliceosomal building blocks are the U1, U2, U4/U6, and U5 small nuclear ribonucleoproteins (snRNPs). Each consists of a small nuclear RNA (snRNA) (or two, in the case of U4/U6), seven Sm proteins that form a ring (or seven Lsm proteins in the case of U6), and a variable number of snRNP-specific proteins (Fig. 1F) (Will and Lührmann 2011). Under splicing conditions, the U4/U6 and U5 snRNPs form a 25S U4/U6.U5 tri-snRNP, in which the U4 and U6 snRNAs are base-paired, forming a three-way junction.
- SF3A1 (Splicing factor 3A subunit 1) is a component of U2 snRNP complex (complex).
  Evidence (PMID 30765414; Homo sapiens): The major spliceosomal building blocks are the U1, U2, U4/U6, and U5 small nuclear ribonucleoproteins (snRNPs). Each consists of a small nuclear RNA (snRNA) (or two, in the case of U4/U6), seven Sm proteins that form a ring (or seven Lsm proteins in the case of U6), and a variable number of snRNP-specific proteins (Fig. 1F) (Will and Lührmann 2011). Under splicing conditions, the U4/U6 and U5 snRNPs form a 25S U4/U6.U5 tri-snRNP, in which the U4 and U6 snRNAs are base-paired, forming a three-way junction.
- SF3A2 (Splicing factor 3A subunit 2) is a component of U2 snRNP complex (complex).
  Evidence (PMID 30765414; Homo sapiens): The major spliceosomal building blocks are the U1, U2, U4/U6, and U5 small nuclear ribonucleoproteins (snRNPs). Each consists of a small nuclear RNA (snRNA) (or two, in the case of U4/U6), seven Sm proteins that form a ring (or seven Lsm proteins in the case of U6), and a variable number of snRNP-specific proteins (Fig. 1F) (Will and Lührmann 2011). Under splicing conditions, the U4/U6 and U5 snRNPs form a 25S U4/U6.U5 tri-snRNP, in which the U4 and U6 snRNAs are base-paired, forming a three-way junction.
- SF3A3 (Splicing factor 3A subunit 3) is a component of U2 snRNP complex (complex).
  Evidence (PMID 30765414; Homo sapiens): The major spliceosomal building blocks are the U1, U2, U4/U6, and U5 small nuclear ribonucleoproteins (snRNPs). Each consists of a small nuclear RNA (snRNA) (or two, in the case of U4/U6), seven Sm proteins that form a ring (or seven Lsm proteins in the case of U6), and a variable number of snRNP-specific proteins (Fig. 1F) (Will and Lührmann 2011). Under splicing conditions, the U4/U6 and U5 snRNPs form a 25S U4/U6.U5 tri-snRNP, in which the U4 and U6 snRNAs are base-paired, forming a three-way junction.
- SF3B1 (Splicing factor 3B subunit 1) is a component of U2 snRNP complex (complex).
  Evidence (PMID 30765414; Homo sapiens): The major spliceosomal building blocks are the U1, U2, U4/U6, and U5 small nuclear ribonucleoproteins (snRNPs). Each consists of a small nuclear RNA (snRNA) (or two, in the case of U4/U6), seven Sm proteins that form a ring (or seven Lsm proteins in the case of U6), and a variable number of snRNP-specific proteins (Fig. 1F) (Will and Lührmann 2011). Under splicing conditions, the U4/U6 and U5 snRNPs form a 25S U4/U6.U5 tri-snRNP, in which the U4 and U6 snRNAs are base-paired, forming a three-way junction.
- SF3B2 (Splicing factor 3B subunit 2) is a component of U2 snRNP complex (complex).
  Evidence (PMID 30765414; Homo sapiens): The major spliceosomal building blocks are the U1, U2, U4/U6, and U5 small nuclear ribonucleoproteins (snRNPs). Each consists of a small nuclear RNA (snRNA) (or two, in the case of U4/U6), seven Sm proteins that form a ring (or seven Lsm proteins in the case of U6), and a variable number of snRNP-specific proteins (Fig. 1F) (Will and Lührmann 2011). Under splicing conditions, the U4/U6 and U5 snRNPs form a 25S U4/U6.U5 tri-snRNP, in which the U4 and U6 snRNAs are base-paired, forming a three-way junction.
- SF3B3 (Splicing factor 3B subunit 3) is a component of U2 snRNP complex (complex).
  Evidence (PMID 30765414; Homo sapiens): The major spliceosomal building blocks are the U1, U2, U4/U6, and U5 small nuclear ribonucleoproteins (snRNPs). Each consists of a small nuclear RNA (snRNA) (or two, in the case of U4/U6), seven Sm proteins that form a ring (or seven Lsm proteins in the case of U6), and a variable number of snRNP-specific proteins (Fig. 1F) (Will and Lührmann 2011). Under splicing conditions, the U4/U6 and U5 snRNPs form a 25S U4/U6.U5 tri-snRNP, in which the U4 and U6 snRNAs are base-paired, forming a three-way junction.
- SF3B4 (Splicing factor 3B subunit 4) is a component of U2 snRNP complex (complex).
  Evidence (PMID 30765414; Homo sapiens): The major spliceosomal building blocks are the U1, U2, U4/U6, and U5 small nuclear ribonucleoproteins (snRNPs). Each consists of a small nuclear RNA (snRNA) (or two, in the case of U4/U6), seven Sm proteins that form a ring (or seven Lsm proteins in the case of U6), and a variable number of snRNP-specific proteins (Fig. 1F) (Will and Lührmann 2011). Under splicing conditions, the U4/U6 and U5 snRNPs form a 25S U4/U6.U5 tri-snRNP, in which the U4 and U6 snRNAs are base-paired, forming a three-way junction.
- SF3B5 (Splicing factor 3B subunit 5) is a component of U2 snRNP complex (complex).
  Evidence (PMID 30765414; Homo sapiens): The major spliceosomal building blocks are the U1, U2, U4/U6, and U5 small nuclear ribonucleoproteins (snRNPs). Each consists of a small nuclear RNA (snRNA) (or two, in the case of U4/U6), seven Sm proteins that form a ring (or seven Lsm proteins in the case of U6), and a variable number of snRNP-specific proteins (Fig. 1F) (Will and Lührmann 2011). Under splicing conditions, the U4/U6 and U5 snRNPs form a 25S U4/U6.U5 tri-snRNP, in which the U4 and U6 snRNAs are base-paired, forming a three-way junction.
- SF3B6 (Splicing factor 3B subunit 6) is a component of U2 snRNP complex (complex).
  Evidence (PMID 30765414; Homo sapiens): The major spliceosomal building blocks are the U1, U2, U4/U6, and U5 small nuclear ribonucleoproteins (snRNPs). Each consists of a small nuclear RNA (snRNA) (or two, in the case of U4/U6), seven Sm proteins that form a ring (or seven Lsm proteins in the case of U6), and a variable number of snRNP-specific proteins (Fig. 1F) (Will and Lührmann 2011). Under splicing conditions, the U4/U6 and U5 snRNPs form a 25S U4/U6.U5 tri-snRNP, in which the U4 and U6 snRNAs are base-paired, forming a three-way junction.
- SNIP1 (Smad nuclear-interacting protein 1) is a component of U2 snRNP complex (complex).
  Evidence (PMID 30765414; Homo sapiens): The major spliceosomal building blocks are the U1, U2, U4/U6, and U5 small nuclear ribonucleoproteins (snRNPs). Each consists of a small nuclear RNA (snRNA) (or two, in the case of U4/U6), seven Sm proteins that form a ring (or seven Lsm proteins in the case of U6), and a variable number of snRNP-specific proteins (Fig. 1F) (Will and Lührmann 2011). Under splicing conditions, the U4/U6 and U5 snRNPs form a 25S U4/U6.U5 tri-snRNP, in which the U4 and U6 snRNAs are base-paired, forming a three-way junction.
- SNRPA1 (U2 small nuclear ribonucleoprotein A') is a component of U2 snRNP complex (complex).
  Evidence (PMID 30765414; Homo sapiens): The major spliceosomal building blocks are the U1, U2, U4/U6, and U5 small nuclear ribonucleoproteins (snRNPs). Each consists of a small nuclear RNA (snRNA) (or two, in the case of U4/U6), seven Sm proteins that form a ring (or seven Lsm proteins in the case of U6), and a variable number of snRNP-specific proteins (Fig. 1F) (Will and Lührmann 2011). Under splicing conditions, the U4/U6 and U5 snRNPs form a 25S U4/U6.U5 tri-snRNP, in which the U4 and U6 snRNAs are base-paired, forming a three-way junction.
- SNRPB (Small nuclear ribonucleoprotein-associated proteins B and B') is a component of U2 snRNP complex (complex).
  Evidence (PMID 30765414; Homo sapiens): The major spliceosomal building blocks are the U1, U2, U4/U6, and U5 small nuclear ribonucleoproteins (snRNPs). Each consists of a small nuclear RNA (snRNA) (or two, in the case of U4/U6), seven Sm proteins that form a ring (or seven Lsm proteins in the case of U6), and a variable number of snRNP-specific proteins (Fig. 1F) (Will and Lührmann 2011). Under splicing conditions, the U4/U6 and U5 snRNPs form a 25S U4/U6.U5 tri-snRNP, in which the U4 and U6 snRNAs are base-paired, forming a three-way junction.
- SNRPB2 (U2 small nuclear ribonucleoprotein B'') is a component of U2 snRNP complex (complex).
  Evidence (PMID 30765414; Homo sapiens): The major spliceosomal building blocks are the U1, U2, U4/U6, and U5 small nuclear ribonucleoproteins (snRNPs). Each consists of a small nuclear RNA (snRNA) (or two, in the case of U4/U6), seven Sm proteins that form a ring (or seven Lsm proteins in the case of U6), and a variable number of snRNP-specific proteins (Fig. 1F) (Will and Lührmann 2011). Under splicing conditions, the U4/U6 and U5 snRNPs form a 25S U4/U6.U5 tri-snRNP, in which the U4 and U6 snRNAs are base-paired, forming a three-way junction.
- SNRPD1 (Small nuclear ribonucleoprotein Sm D1) is a component of U2 snRNP complex (complex).
  Evidence (PMID 30765414; Homo sapiens): The major spliceosomal building blocks are the U1, U2, U4/U6, and U5 small nuclear ribonucleoproteins (snRNPs). Each consists of a small nuclear RNA (snRNA) (or two, in the case of U4/U6), seven Sm proteins that form a ring (or seven Lsm proteins in the case of U6), and a variable number of snRNP-specific proteins (Fig. 1F) (Will and Lührmann 2011). Under splicing conditions, the U4/U6 and U5 snRNPs form a 25S U4/U6.U5 tri-snRNP, in which the U4 and U6 snRNAs are base-paired, forming a three-way junction.
- SNRPD2 (Small nuclear ribonucleoprotein Sm D2) is a component of U2 snRNP complex (complex).
  Evidence (PMID 30765414; Homo sapiens): The major spliceosomal building blocks are the U1, U2, U4/U6, and U5 small nuclear ribonucleoproteins (snRNPs). Each consists of a small nuclear RNA (snRNA) (or two, in the case of U4/U6), seven Sm proteins that form a ring (or seven Lsm proteins in the case of U6), and a variable number of snRNP-specific proteins (Fig. 1F) (Will and Lührmann 2011). Under splicing conditions, the U4/U6 and U5 snRNPs form a 25S U4/U6.U5 tri-snRNP, in which the U4 and U6 snRNAs are base-paired, forming a three-way junction.
- SNRPD3 (Small nuclear ribonucleoprotein Sm D3) is a component of U2 snRNP complex (complex).
  Evidence (PMID 30765414; Homo sapiens): The major spliceosomal building blocks are the U1, U2, U4/U6, and U5 small nuclear ribonucleoproteins (snRNPs). Each consists of a small nuclear RNA (snRNA) (or two, in the case of U4/U6), seven Sm proteins that form a ring (or seven Lsm proteins in the case of U6), and a variable number of snRNP-specific proteins (Fig. 1F) (Will and Lührmann 2011). Under splicing conditions, the U4/U6 and U5 snRNPs form a 25S U4/U6.U5 tri-snRNP, in which the U4 and U6 snRNAs are base-paired, forming a three-way junction.
- SNRPE (Small nuclear ribonucleoprotein E) is a component of U2 snRNP complex (complex).
  Evidence (PMID 30765414; Homo sapiens): The major spliceosomal building blocks are the U1, U2, U4/U6, and U5 small nuclear ribonucleoproteins (snRNPs). Each consists of a small nuclear RNA (snRNA) (or two, in the case of U4/U6), seven Sm proteins that form a ring (or seven Lsm proteins in the case of U6), and a variable number of snRNP-specific proteins (Fig. 1F) (Will and Lührmann 2011). Under splicing conditions, the U4/U6 and U5 snRNPs form a 25S U4/U6.U5 tri-snRNP, in which the U4 and U6 snRNAs are base-paired, forming a three-way junction.
- SNRPF (Small nuclear ribonucleoprotein F) is a component of U2 snRNP complex (complex).
  Evidence (PMID 30765414; Homo sapiens): The major spliceosomal building blocks are the U1, U2, U4/U6, and U5 small nuclear ribonucleoproteins (snRNPs). Each consists of a small nuclear RNA (snRNA) (or two, in the case of U4/U6), seven Sm proteins that form a ring (or seven Lsm proteins in the case of U6), and a variable number of snRNP-specific proteins (Fig. 1F) (Will and Lührmann 2011). Under splicing conditions, the U4/U6 and U5 snRNPs form a 25S U4/U6.U5 tri-snRNP, in which the U4 and U6 snRNAs are base-paired, forming a three-way junction.
- SNRPG (Small nuclear ribonucleoprotein G) is a component of U2 snRNP complex (complex).
  Evidence (PMID 30765414; Homo sapiens): The major spliceosomal building blocks are the U1, U2, U4/U6, and U5 small nuclear ribonucleoproteins (snRNPs). Each consists of a small nuclear RNA (snRNA) (or two, in the case of U4/U6), seven Sm proteins that form a ring (or seven Lsm proteins in the case of U6), and a variable number of snRNP-specific proteins (Fig. 1F) (Will and Lührmann 2011). Under splicing conditions, the U4/U6 and U5 snRNPs form a 25S U4/U6.U5 tri-snRNP, in which the U4 and U6 snRNAs are base-paired, forming a three-way junction.